D-glycero-D-manno-heptose 7-phosphate biosynthesis in Bordetella avium (strain 197N)

Class: Carbohydrate biosynthesis

Sub-pathway: D-glycero-alpha-D-manno-heptose 7-phosphate and D-glycero-beta-D-manno-heptose 7-phosphate from sedoheptulose 7-phosphate
Step 1 of 1: Phosphoheptose isomerase, gene gmhA (BAV3163), UniProt Q2KU87, EC 5.3.1.28
  2 D-sedoheptulose 7-phosphate = D-glycero-alpha-D-manno-heptose 7-phosphate + D-glycero-beta-D-manno-heptose 7-phosphate [RHEA:27489]
  Cofactors: Zn(2+)
  Location: Cytoplasm
  Evidence for the pathway: by sequence model
